One subsystem of Streptomyces_clavuligerus_model_Sclav_iLT1021_xml (BioModels MODEL2408210002), a genome-scale metabolic model of Streptomyces clavuligerus: 286 reactions and 105 genes (part 2 of 2).

- Sulfate [extracellular] => Sulfate [cytoplasm]. Rxn1122, no gene assigned.
- H+ [extracellular] + Pyruvate [extracellular] => H+ [cytoplasm] + Pyruvate [cytoplasm]. Rxn1124, no gene assigned.
- H+ [extracellular] + Peptide C2H4NO2RC2H2NOR [extracellular] => H+ [cytoplasm] + Peptide C2H4NO2RC2H2NOR [cytoplasm]. Rxn1126, no gene assigned.
- H+ [extracellular] + D-Mannose [extracellular] => H+ [cytoplasm] + D-Mannose [cytoplasm]. Rxn1129, no gene assigned.
- D-Glucose [extracellular] => D-Glucose [cytoplasm]. Rxn1135, no gene assigned.
- D-Fructose [extracellular] + H+ [extracellular] => H+ [cytoplasm] + D-Fructose [cytoplasm]. Rxn1136, no gene assigned.
- D-Fructose [extracellular] <=> D-Fructose [cytoplasm]. Rxn1205, no gene assigned.
- 2aadp [extracellular] + H+ [extracellular] => H+ [cytoplasm] + 2aadp [cytoplasm]. Rxn1139, no gene assigned.
- S-Adenosyl-L-methionine [extracellular] + H+ [extracellular] => H+ [cytoplasm] + S-Adenosyl-L-methionine [cytoplasm]. Rxn1141, no gene assigned.
- ATP C10H12N5O13P3 [cytoplasm] + H2O [cytoplasm] + Calcium [cytoplasm] => Calcium [extracellular] + H+ [cytoplasm] + ADP C10H12N5O10P2 [cytoplasm] + Phosphate [cytoplasm]. Rxn1142, no gene assigned.
- Deoxycytidine [extracellular] + H+ [extracellular] => H+ [cytoplasm] + Deoxycytidine [cytoplasm]. Rxn1144, no gene assigned.
- D-Galactose [extracellular] + H+ [extracellular] => H+ [cytoplasm] + D-Galactose [cytoplasm]. Rxn1145, no gene assigned.
- D-Galactose [extracellular] <=> D-Galactose [cytoplasm]. Rxn1210, no gene assigned.
- D-Glucose [extracellular] + H+ [extracellular] => H+ [cytoplasm] + D-Glucose [cytoplasm]. Rxn1146, no gene assigned.
- H2O [extracellular] <=> H2O [cytoplasm]. Rxn1147, no gene assigned.
- H+ [extracellular] + Myo-Inositol [extracellular] => H+ [cytoplasm] + Myo-Inositol [cytoplasm]. Rxn1148, no gene assigned.
- H+ [extracellular] + Maltose C12H22O11 [extracellular] => H+ [cytoplasm] + Maltose C12H22O11 [cytoplasm]. Rxn1149, no gene assigned.
- Nicotinate [extracellular] => Nicotinate [cytoplasm]. Rxn1151, no gene assigned.
- Phenethyl acetate C10H12O2 [extracellular] <=> Phenethyl acetate C10H12O2 [cytoplasm]. Rxn1152, no gene assigned.
- H+ [extracellular] + polyam [extracellular] <=> H+ [cytoplasm] + polyam [cytoplasm]. Rxn1153, no gene assigned.
- 2 H+ [extracellular] + Sulfate [extracellular] => 2 H+ [cytoplasm] + Sulfate [cytoplasm]. Rxn1154, no gene assigned.
- H+ [extracellular] + Spermine C10H30N4 [extracellular] <=> H+ [cytoplasm] + Spermine C10H30N4 [cytoplasm]. Rxn1156, no gene assigned.
- ATP C10H12N5O13P3 [cytoplasm] + H2O [cytoplasm] + Taurocholic acid C26H45NO7S [cytoplasm] => Taurocholic acid C26H45NO7S [extracellular] + H+ [cytoplasm] + ADP C10H12N5O10P2 [cytoplasm] + Phosphate [cytoplasm]. Rxn1157, encoded by SCLAV2932.
- H+ [extracellular] + Thymidine C10H14N2O5 [extracellular] => H+ [cytoplasm] + Thymidine C10H14N2O5 [cytoplasm]. Rxn1158, no gene assigned.
- Thymidine C10H14N2O5 [extracellular] <=> Thymidine C10H14N2O5 [cytoplasm]. Rxn1269, no gene assigned.
- 2 H+ [extracellular] + Urea CH4N2O [extracellular] <=> 2 H+ [cytoplasm] + Urea CH4N2O [cytoplasm]. Rxn1159, no gene assigned.
- 26dap_M [extracellular] <=> 26dap_M [cytoplasm]. Rxn1160, no gene assigned.
- Acetoacetate [extracellular] <=> Acetoacetate [cytoplasm]. Rxn1162, no gene assigned.
- Acetaldehyde [extracellular] <=> Acetaldehyde [cytoplasm]. Rxn1163, no gene assigned.
- N-Acetyl-D-glucosamine 1-phosphate [extracellular] <=> N-Acetyl-D-glucosamine 1-phosphate [cytoplasm]. Rxn1164, no gene assigned.
- N-Acetyl-D-glucosamine [extracellular] <=> N-Acetyl-D-glucosamine [cytoplasm]. Rxn1165, no gene assigned.
- O-Acetyl-L-serine [extracellular] <=> O-Acetyl-L-serine [cytoplasm]. Rxn1166, no gene assigned.
- Adenine [extracellular] <=> Adenine [cytoplasm]. Rxn1168, no gene assigned.
- Adenosine [extracellular] <=> Adenosine [cytoplasm]. Rxn1169, no gene assigned.
- Agmatine [extracellular] <=> Agmatine [cytoplasm]. Rxn1170, no gene assigned.
- D-Alanyl-D-alanine [extracellular] <=> D-Alanyl-D-alanine [cytoplasm]. Rxn1172, no gene assigned.
- Allantoin [extracellular] <=> Allantoin [cytoplasm]. Rxn1174, no gene assigned.
- AMP C10H12N5O7P [extracellular] <=> AMP C10H12N5O7P [cytoplasm]. Rxn1175, no gene assigned.
- Cys Gly C5H10N2O3S [extracellular] <=> Cys Gly C5H10N2O3S [cytoplasm]. Rxn1180, no gene assigned.
- Citrate [extracellular] <=> Citrate [cytoplasm]. Rxn1182, no gene assigned.
- CMP C9H12N3O8P [extracellular] <=> CMP C9H12N3O8P [cytoplasm]. Rxn1183, no gene assigned.
- CO2 [extracellular] <=> CO2 [cytoplasm]. Rxn1184, no gene assigned.
- L-Carnitine [extracellular] <=> L-Carnitine [cytoplasm]. Rxn1185, no gene assigned.
- Cytosine [extracellular] <=> Cytosine [cytoplasm]. Rxn1186, no gene assigned.
- Cytidine [extracellular] <=> Cytidine [cytoplasm]. Rxn1189, no gene assigned.
- Decanoate (n-C10:0) [extracellular] <=> Decanoate (n-C10:0) [cytoplasm]. Rxn1192, no gene assigned.
- 2-Dehydro-3-deoxy-D-gluconate [extracellular] <=> 2-Dehydro-3-deoxy-D-gluconate [cytoplasm]. Rxn1193, no gene assigned.
- DGMP C10H12N5O7P [extracellular] <=> DGMP C10H12N5O7P [cytoplasm]. Rxn1194, no gene assigned.
- Deoxyguanosine [extracellular] <=> Deoxyguanosine [cytoplasm]. Rxn1195, no gene assigned.
- Dihydroxyacetone [extracellular] <=> Dihydroxyacetone [cytoplasm]. Rxn1196, no gene assigned.
- Deoxyinosine [extracellular] <=> Deoxyinosine [cytoplasm]. Rxn1197, no gene assigned.
- DTMP C10H13N2O8P [extracellular] <=> DTMP C10H13N2O8P [cytoplasm]. Rxn1199, no gene assigned.
- DUMP C9H11N2O8P [extracellular] <=> DUMP C9H11N2O8P [cytoplasm]. Rxn1200, no gene assigned.
- Ethanol [extracellular] <=> Ethanol [cytoplasm]. Rxn1201, no gene assigned.
- D-Fructose 6-phosphate [extracellular] <=> D-Fructose 6-phosphate [cytoplasm]. Rxn1202, no gene assigned.
- Formaldehyde [extracellular] <=> Formaldehyde [cytoplasm]. Rxn1203, no gene assigned.
- Formate [extracellular] <=> Formate [cytoplasm]. Rxn1204, no gene assigned.
- D-Glucose 1-phosphate [extracellular] <=> D-Glucose 1-phosphate [cytoplasm]. Rxn1207, no gene assigned.
- D-Glucose 6-phosphate [extracellular] <=> D-Glucose 6-phosphate [cytoplasm]. Rxn1208, no gene assigned.
- Alpha-D-Galactose 1-phosphate [extracellular] <=> Alpha-D-Galactose 1-phosphate [cytoplasm]. Rxn1209, no gene assigned.
- D-Glucosamine 6-phosphate [extracellular] <=> D-Glucosamine 6-phosphate [cytoplasm]. Rxn1212, no gene assigned.
- GDP C10H12N5O11P2 [extracellular] <=> GDP C10H12N5O11P2 [cytoplasm]. Rxn1213, no gene assigned.
- GMP C10H12N5O8P [extracellular] <=> GMP C10H12N5O8P [cytoplasm]. Rxn1221, no gene assigned.
- Reduced glutathione [extracellular] <=> Reduced glutathione [cytoplasm]. Rxn1222, no gene assigned.
- GTP C10H12N5O14P3 [extracellular] <=> GTP C10H12N5O14P3 [cytoplasm]. Rxn1223, no gene assigned.
- Guanine [extracellular] <=> Guanine [cytoplasm]. Rxn1224, no gene assigned.
- Hydrogen peroxide [extracellular] <=> Hydrogen peroxide [cytoplasm]. Rxn1225, no gene assigned.
- Hydrogen sulfide [extracellular] <=> Hydrogen sulfide [cytoplasm]. Rxn1226, no gene assigned.
- Hypoxanthine [extracellular] <=> Hypoxanthine [cytoplasm]. Rxn1229, no gene assigned.
- IMP C10H11N4O8P [extracellular] <=> IMP C10H11N4O8P [cytoplasm]. Rxn1231, no gene assigned.
- Inosine [extracellular] <=> Inosine [cytoplasm]. Rxn1232, no gene assigned.
- Lactose C12H22O11 [extracellular] <=> Lactose C12H22O11 [cytoplasm]. Rxn1234, no gene assigned.
- Maltose C12H22O11 [extracellular] => Maltose C12H22O11 [cytoplasm]. Rxn1240, no gene assigned.
- D-Mannose 6-phosphate [extracellular] <=> D-Mannose 6-phosphate [cytoplasm]. Rxn1241, no gene assigned.
- D-Mannitol [extracellular] <=> D-Mannitol [cytoplasm]. Rxn1243, no gene assigned.
- Nitrite [extracellular] <=> Nitrite [cytoplasm]. Rxn1244, no gene assigned.
- Nitrate [extracellular] <=> Nitrate [cytoplasm]. Rxn1245, no gene assigned.
- Superoxide anion [extracellular] <=> Superoxide anion [cytoplasm]. Rxn1246, no gene assigned.
- O2 [extracellular] <=> O2 [cytoplasm]. Rxn1247, no gene assigned.
- Octadecanoate (n-C18:0) [extracellular] => Octadecanoate (n-C18:0) [cytoplasm]. Rxn1248, no gene assigned.
- Octanoate (n-C8:0) [extracellular] <=> Octanoate (n-C8:0) [cytoplasm]. Rxn1249, no gene assigned.
- Orotate C5H3N2O4 [extracellular] <=> Orotate C5H3N2O4 [cytoplasm]. Rxn1251, no gene assigned.
- Phenylacetaldehyde [extracellular] <=> Phenylacetaldehyde [cytoplasm]. Rxn1252, no gene assigned.
- Phosphate [extracellular] <=> Phosphate [cytoplasm]. Rxn1254, no gene assigned.
- O-Phospho-L-serine [extracellular] <=> O-Phospho-L-serine [cytoplasm]. Rxn1257, no gene assigned.
- Putrescine [extracellular] <=> Putrescine [cytoplasm]. Rxn1258, no gene assigned.
- Alpha-D-Ribose 5-phosphate [extracellular] <=> Alpha-D-Ribose 5-phosphate [cytoplasm]. Rxn1260, no gene assigned.
- D-Ribose [extracellular] <=> D-Ribose [cytoplasm]. Rxn1261, no gene assigned.
- Sulfite [extracellular] <=> Sulfite [cytoplasm]. Rxn1264, no gene assigned.
- Sucrose C12H22O11 [extracellular] <=> Sucrose C12H22O11 [cytoplasm]. Rxn1267, no gene assigned.
- Thymine C5H6N2O2 [extracellular] <=> Thymine C5H6N2O2 [cytoplasm]. Rxn1271, no gene assigned.
- UDP-N-acetyl-D-glucosamine [extracellular] <=> UDP-N-acetyl-D-glucosamine [cytoplasm]. Rxn1276, no gene assigned.
- UDP-N-acetyl-D-galactosamine [extracellular] <=> UDP-N-acetyl-D-galactosamine [cytoplasm]. Rxn1277, no gene assigned.
- UDPgalactose [extracellular] <=> UDPgalactose [cytoplasm]. Rxn1278, no gene assigned.
- UDP-D-glucuronate [extracellular] <=> UDP-D-glucuronate [cytoplasm]. Rxn1279, no gene assigned.
- UDPglucose [extracellular] <=> UDPglucose [cytoplasm]. Rxn1280, no gene assigned.
- Uracil [cytoplasm] <=> Uracil [extracellular]. Rxn1282, no gene assigned.
- Uridine [extracellular] <=> Uridine [cytoplasm]. Rxn1283, no gene assigned.
- Xanthine [extracellular] <=> Xanthine [cytoplasm]. Rxn1285, no gene assigned.
- Xanthosine 5'-phosphate [extracellular] <=> Xanthosine 5'-phosphate [cytoplasm]. Rxn1286, no gene assigned.
- clavulanate [extracellular] <=> clavulanate [cytoplasm]. Rxn1289, no gene assigned.
- 2_foxmclavam [extracellular] <=> 2_foxmclavam [cytoplasm]. Rxn1290, no gene assigned.
- 2_hdxmclavam [extracellular] <=> 2_hdxmclavam [cytoplasm]. Rxn1291, no gene assigned.
- cephc [extracellular] <=> cephc [cytoplasm]. Rxn1292, no gene assigned.
- 2_camelidiclavam [extracellular] <=> 2_camelidiclavam [cytoplasm]. Rxn1293, no gene assigned.
- alaclavam [extracellular] <=> alaclavam [cytoplasm]. Rxn1294, no gene assigned.
- Trehalose [extracellular] <=> Trehalose [cytoplasm]. Rxn1295, no gene assigned.
- 8_hdxalaclavam [extracellular] <=> 8_hdxalaclavam [cytoplasm]. Rxn1296, no gene assigned.
- clavam2carb [extracellular] <=> clavam2carb [cytoplasm]. Rxn1297, no gene assigned.
- 2 H+ [cytoplasm] + Menaquinol 8 [cytoplasm] + 0.5 O2 [cytoplasm] => 2 H+ [extracellular] + Menaquinone 8 [cytoplasm] + H2O [cytoplasm]. Rxn0143, encoded by SCLAV2857 and SCLAV2858.
- 4 H+ [cytoplasm] + Menaquinone 8 [cytoplasm] + NADH [cytoplasm] => 3 H+ [extracellular] + Menaquinol 8 [cytoplasm] + NAD+ [cytoplasm]. Rxn0633, encoded by SCLAV2401 and SCLAV3564 and SCLAV3566 and SCLAV3567 and SCLAV3568 and SCLAV3570 and SCLAV3571 and SCLAV3572 and SCLAV3573 and SCLAV3574 and SCLAV3575 and SCLAV3576 and SCLAV3577 and SCLAV3598 and SCLAV3599 and SCLAV3601 and SCLAV3602 and SCLAV3603 and SCLAV3604 and SCLAV3605 and SCLAV3606 and SCLAV3607 and SCLAV3565 and SCLAV3600 and SCLAV3569.
- L-Glutamine [extracellular] + ATP C10H12N5O13P3 [cytoplasm] + H2O [cytoplasm] => H+ [cytoplasm] + ADP C10H12N5O10P2 [cytoplasm] + Phosphate [cytoplasm] + L-Glutamine [cytoplasm]. Rxn0557, encoded by SCLAV0144 or SCLAV1981.
- H+ [cytoplasm] + L-Glutamine [cytoplasm] <=> L-Glutamine [extracellular] + H+ [extracellular]. Rxn1134, no gene assigned.
- L-Glutamine [cytoplasm] <=> L-Glutamine [extracellular]. Rxn1215, no gene assigned.
- Potassium [extracellular] + ATP C10H12N5O13P3 [cytoplasm] + H2O [cytoplasm] => H+ [cytoplasm] + ADP C10H12N5O10P2 [cytoplasm] + Phosphate [cytoplasm] + Potassium [cytoplasm]. Rxn0590, encoded by SCLAV5144 or SCLAV5145 or SCLAV5146 or SCLAV5514 or SCLAV5515 or SCLAV5516 or SCLAVp1322.
- H+ [extracellular] + Potassium [cytoplasm] => Potassium [extracellular] + H+ [cytoplasm]. Rxn1094, no gene assigned.
- H+ [extracellular] + Potassium [extracellular] => H+ [cytoplasm] + Potassium [cytoplasm]. Rxn1093, no gene assigned.
- L-Asparagine [extracellular] + ATP C10H12N5O13P3 [cytoplasm] + H2O [cytoplasm] => H+ [cytoplasm] + ADP C10H12N5O10P2 [cytoplasm] + Phosphate [cytoplasm] + L-Asparagine [cytoplasm]. Rxn1031, no gene assigned.
- H+ [cytoplasm] + L-Asparagine [cytoplasm] <=> L-Asparagine [extracellular] + H+ [extracellular]. Rxn1044, no gene assigned.
- L-Asparagine [cytoplasm] <=> L-Asparagine [extracellular]. Rxn1177, no gene assigned.
- L-Glutamate [extracellular] + ATP C10H12N5O13P3 [cytoplasm] + H2O [cytoplasm] => H+ [cytoplasm] + ADP C10H12N5O10P2 [cytoplasm] + L-Glutamate [cytoplasm] + Phosphate [cytoplasm]. Rxn1032, encoded by SCLAV1306 or SCLAV1700 or SCLAV3284 or SCLAV3314 or SCLAV4663 or SCLAV5028.
- 2 H+ [cytoplasm] + L-Glutamate [cytoplasm] <=> L-Glutamate [extracellular] + 2 H+ [extracellular]. Rxn1078, no gene assigned.
- L-Glutamate [cytoplasm] <=> L-Glutamate [extracellular]. Rxn1216, no gene assigned.
- glyc_R [extracellular] + Sodium [extracellular] => glyc_R [cytoplasm] + Sodium [cytoplasm]. Rxn1036, no gene assigned.
- glyc_R [extracellular] + H+ [extracellular] <=> H+ [cytoplasm] + glyc_R [cytoplasm]. Rxn1082, no gene assigned.
- glyc_R [cytoplasm] <=> glyc_R [extracellular]. Rxn1218, no gene assigned.
- Acetate [extracellular] + Sodium [extracellular] => Acetate [cytoplasm] + Sodium [cytoplasm]. Rxn1040, encoded by SCLAV1037.
- Acetate [extracellular] + H+ [extracellular] <=> H+ [cytoplasm] + Acetate [cytoplasm]. Rxn1140, no gene assigned.
- Acetate [cytoplasm] <=> Acetate [extracellular]. Rxn1167, no gene assigned.
- 2-Oxoglutarate [extracellular] + H+ [extracellular] <=> H+ [cytoplasm] + 2-Oxoglutarate [cytoplasm]. Rxn1041, no gene assigned.
- 2-Oxoglutarate [cytoplasm] <=> 2-Oxoglutarate [extracellular]. Rxn1171, no gene assigned.
- Citrate [extracellular] + Succinate [cytoplasm] => Succinate [extracellular] + Citrate [cytoplasm]. Rxn1056, no gene assigned.
- 2 H+ [extracellular] + Succinate [extracellular] => 2 H+ [cytoplasm] + Succinate [cytoplasm]. Rxn1115, no gene assigned.
- Succinate [extracellular] <=> Succinate [cytoplasm]. Rxn1266, no gene assigned.
- ATP C10H12N5O13P3 [cytoplasm] + H2O [cytoplasm] + Co2+ [cytoplasm] => Co2+ [extracellular] + H+ [cytoplasm] + ADP C10H12N5O10P2 [cytoplasm] + Phosphate [cytoplasm]. Rxn1057, no gene assigned.
- Co2+ [extracellular] => Co2+ [cytoplasm]. Rxn1059, no gene assigned.
- H+ [extracellular] + Co2+ [cytoplasm] => Co2+ [extracellular] + H+ [cytoplasm]. Rxn1058, no gene assigned.
- ATP C10H12N5O13P3 [cytoplasm] + H2O [cytoplasm] + L-Cysteine [cytoplasm] => L-Cysteine [extracellular] + H+ [cytoplasm] + ADP C10H12N5O10P2 [cytoplasm] + Phosphate [cytoplasm]. Rxn1062, no gene assigned.
- L-Cysteine [extracellular] + H+ [extracellular] <=> H+ [cytoplasm] + L-Cysteine [cytoplasm]. Rxn1137, no gene assigned.
- L-Cysteine [cytoplasm] <=> L-Cysteine [extracellular]. Rxn1188, no gene assigned.
- Fe2+ [extracellular] + H+ [extracellular] => H+ [cytoplasm] + Fe2+ [cytoplasm]. Rxn1065, no gene assigned.
- H+ [extracellular] + Fe2+ [cytoplasm] => Fe2+ [extracellular] + H+ [cytoplasm]. Rxn1066, no gene assigned.
- H+ [extracellular] + L-Histidine [extracellular] <=> H+ [cytoplasm] + L-Histidine [cytoplasm]. Rxn1088, no gene assigned.
- L-Histidine [cytoplasm] <=> L-Histidine [extracellular]. Rxn1227, no gene assigned.
- H+ [extracellular] + L-Homoserine [cytoplasm] => L-Homoserine [extracellular] + H+ [cytoplasm]. Rxn1089, no gene assigned.
- L-Homoserine [extracellular] <=> L-Homoserine [cytoplasm]. Rxn1228, no gene assigned.
- L-Leucine [extracellular] + ATP C10H12N5O13P3 [cytoplasm] + H2O [cytoplasm] => H+ [cytoplasm] + ADP C10H12N5O10P2 [cytoplasm] + Phosphate [cytoplasm] + L-Leucine [cytoplasm]. Rxn1095, encoded by SCLAV1197.
- H+ [extracellular] + L-Leucine [extracellular] <=> H+ [cytoplasm] + L-Leucine [cytoplasm]. Rxn1131, no gene assigned.
- L-Leucine [cytoplasm] <=> L-Leucine [extracellular]. Rxn1235, no gene assigned.
- H+ [extracellular] + Manganese [cytoplasm] => Manganese [extracellular] + H+ [cytoplasm]. Rxn1102, encoded by SCLAVp1456.
- H+ [extracellular] + Manganese [extracellular] => H+ [cytoplasm] + Manganese [cytoplasm]. Rxn1103, no gene assigned.
- ATP C10H12N5O13P3 [cytoplasm] + H2O [cytoplasm] + Manganese [cytoplasm] => Manganese [extracellular] + H+ [cytoplasm] + ADP C10H12N5O10P2 [cytoplasm] + Phosphate [cytoplasm]. Rxn1150, no gene assigned.
- Nickel [extracellular] + H+ [cytoplasm] + ADP C10H12N5O10P2 [cytoplasm] + Phosphate [cytoplasm] => ATP C10H12N5O13P3 [cytoplasm] + H2O [cytoplasm] + Nickel [cytoplasm]. Rxn1107, no gene assigned.
- H+ [extracellular] + Nickel [cytoplasm] => Nickel [extracellular] + H+ [cytoplasm]. Rxn1108, no gene assigned.
- Nickel [extracellular] => Nickel [cytoplasm]. Rxn1109, no gene assigned.
- Nickel [extracellular] + ATP C10H12N5O13P3 [cytoplasm] + H2O [cytoplasm] => H+ [cytoplasm] + ADP C10H12N5O10P2 [cytoplasm] + Phosphate [cytoplasm] + Nickel [cytoplasm]. Rxn1110, no gene assigned.
- H+ [extracellular] + L-Phenylalanine [extracellular] <=> H+ [cytoplasm] + L-Phenylalanine [cytoplasm]. Rxn1112, no gene assigned.
- L-Phenylalanine [cytoplasm] <=> L-Phenylalanine [extracellular]. Rxn1253, no gene assigned.
- H+ [extracellular] + L-Threonine [cytoplasm] => L-Threonine [extracellular] + H+ [cytoplasm]. Rxn1117, no gene assigned.
- H+ [extracellular] + L-Threonine [extracellular] <=> H+ [cytoplasm] + L-Threonine [cytoplasm]. Rxn1121, no gene assigned.
- L-Threonine [cytoplasm] <=> L-Threonine [extracellular]. Rxn1270, no gene assigned.
- H+ [extracellular] + L-Tryptophan [extracellular] <=> H+ [cytoplasm] + L-Tryptophan [cytoplasm]. Rxn1118, no gene assigned.
- L-Tryptophan [cytoplasm] <=> L-Tryptophan [extracellular]. Rxn1273, no gene assigned.
- H+ [extracellular] + L-Tyrosine [extracellular] <=> H+ [cytoplasm] + L-Tyrosine [cytoplasm]. Rxn1119, no gene assigned.
- L-Tyrosine [cytoplasm] <=> L-Tyrosine [extracellular]. Rxn1275, no gene assigned.
- H+ [extracellular] + L-Valine [extracellular] <=> H+ [cytoplasm] + L-Valine [cytoplasm]. Rxn1120, no gene assigned.
- L-Valine [cytoplasm] <=> L-Valine [extracellular]. Rxn1284, no gene assigned.
- H+ [extracellular] + L-Serine [extracellular] <=> H+ [cytoplasm] + L-Serine [cytoplasm]. Rxn1123, no gene assigned.
- L-Serine [cytoplasm] <=> L-Serine [extracellular]. Rxn1262, no gene assigned.
- H+ [extracellular] + L-Proline [extracellular] <=> H+ [cytoplasm] + L-Proline [cytoplasm]. Rxn1125, no gene assigned.
- L-Proline [cytoplasm] <=> L-Proline [extracellular]. Rxn1256, no gene assigned.
- H+ [extracellular] + L Ornithine C5H13N2O2 [extracellular] <=> H+ [cytoplasm] + L Ornithine C5H13N2O2 [cytoplasm]. Rxn1127, no gene assigned.
- L Ornithine C5H13N2O2 [cytoplasm] <=> L Ornithine C5H13N2O2 [extracellular]. Rxn1250, no gene assigned.
- H+ [extracellular] + L-Methionine [extracellular] <=> H+ [cytoplasm] + L-Methionine [cytoplasm]. Rxn1128, no gene assigned.
- L-Methionine [cytoplasm] <=> L-Methionine [extracellular]. Rxn1242, no gene assigned.
- H+ [extracellular] + L-Lysine [extracellular] <=> H+ [cytoplasm] + L-Lysine [cytoplasm]. Rxn1130, no gene assigned.
- L-Lysine [cytoplasm] <=> L-Lysine [extracellular]. Rxn1237, no gene assigned.
- H+ [extracellular] + L-Lactate [extracellular] <=> H+ [cytoplasm] + L-Lactate [cytoplasm]. Rxn1132, no gene assigned.
- L-Lactate [cytoplasm] <=> L-Lactate [extracellular]. Rxn1236, no gene assigned.
- H+ [extracellular] + L-Isoleucine [extracellular] <=> H+ [cytoplasm] + L-Isoleucine [cytoplasm]. Rxn1133, no gene assigned.
- L-Isoleucine [cytoplasm] <=> L-Isoleucine [extracellular]. Rxn1230, no gene assigned.
- L-Arginine [extracellular] + H+ [extracellular] <=> H+ [cytoplasm] + L-Arginine [cytoplasm]. Rxn1138, no gene assigned.
- L-Arginine [cytoplasm] <=> L-Arginine [extracellular]. Rxn1176, no gene assigned.
- H+ [extracellular] + D-Lactate [extracellular] <=> H+ [cytoplasm] + D-Lactate [cytoplasm]. Rxn1143, no gene assigned.
- D-Lactate [cytoplasm] <=> D-Lactate [extracellular]. Rxn1198, no gene assigned.
- H+ [extracellular] + Spermidine [extracellular] <=> H+ [cytoplasm] + Spermidine [cytoplasm]. Rxn1155, no gene assigned.
- Spermidine [cytoplasm] <=> Spermidine [extracellular]. Rxn1265, no gene assigned.

Subsystem: Transport reactions